Complement factor B-a (Complement factor B, CFB, UniProt P00751)

Organism: Homo sapiens
EC: 3.4.21.47

Reactions it takes part in
Complement factor B => C3C5 convertase (1) + Complement factor B-a

Regulation
[Complement factor B-b:Complement C3b] activates (+) Complement factor B-a

Function
Factor B which is part of the alternate pathway of the complement system is cleaved by factor D into 2 fragments: Ba and Bb. Bb, a serine protease, then combines with complement factor 3b to generate the C3 or C5 convertase. It has also been implicated in proliferation and differentiation of preactivated B-lymphocytes, rapid spreading of peripheral blood monocytes, stimulation of lymphocyte blastogenesis and lysis of erythrocytes. Ba inhibits the proliferation of preactivated B-lymphocytes.